# DPH1
Organism: Homo sapiens
Identifier: Q9BZG8
Protein name: 2-(3-amino-3-carboxypropyl)histidine synthase subunit 1

Regulation collected from pathway and interaction resources:
- E2F4 (Transcription factor E2F4) regulates transcription of DPH1 [HTRIdb; PMID 17531812]
- Small molecules without a cited paper, each acts on DPH1: 57379345, 68165256 [CancerDrugsDB]
- Binding partners, no direction known: RBM8A [HPRD, SPIKE; PMID 11013075, 16189514]

Intercellular roles and location: intracellular, transmembrane